OptFlux repository model iCY1106: Biomass fraction
Organism: an organism that the file does not name
1 reaction.

- 71.4 adenosine 5'-triphosphate + 71.4 H2O + 0.0137 adenosine 5'-monophosphate + 0.071 gdp-mannose + 0.342 1,3-beta-d-glucan + 0.0994 1,4-alpha-d-glucan + 0.1022 chitin + 0.1616 l-glutamine + 0.1968 l-glutamate + 0.3034 l-serine + 0.208 glycine + 0.0146 1,2-Diacyl-sn-glycerol + 0.0158 cytidine-5'-monophosphate + 0.1836 l-aspartate + 0.1181 l-asparagine + 0.2801 L-alanine + 0.1848 l-arginine + 0.1967 l-threonine + 0.0092 phosphatidylserine + 0.038398 choline + 0.038 l-cysteine + 0.07908 L-methionine + 0.2837 l-leucine + 0.1485 l-isoleucine + 0.0958 l-valine + 0.1611 l-lysine + 0.1868 l-proline + 0.0921 l-histidine + 0.0861 l-tyrosine + 0.111 l-phenylalanine + 0.03588 l-tryptophan + 0.083928 (r)-pantothenate + 0.01626 phosphatidylethanolamine + 0.0019 deoxythymidine 5'-phosphate + 0.015 guanosine 5'-phosphate + 0.0118 uridine 5'-monophosphate + 0.0019 2'-deoxyadenosine 5'-phosphate + 0.0021 2'-deoxyguanosine 5'-phosphate + 0.0021 2'-deoxycytidine 5'-monophosphate + 0.040761 vitamin b2;riboflavin + 0.014777 pyridoxine + 0.425638 nicotinate + 0.0034 Palmitic acid + 0.00213 octadecanoate + 3.4e-06 Icosanoic acid + 0.00058 Docosanoic acid + 0.00047 c240 + 0.3381 triacylglycerol + 0.0028 octadecenoate + 0.0007 linoleate + 0.0003 gamma-Linolenic acid + 0.00041 Icosadienoic acid + 0.00205 arachidonic acid + 0.0254 phosphatidylcholine → 71.4 H+ + 71.4 adenosine 5'-diphosphate + 71.4 orthophosphate in the cytoplasm. Biomass fraction, no gene assigned.